SCF(COI1) ubiquitin ligase complex, variant CUL2-RBX1B-SKP1B
Organism: Arabidopsis thaliana
Complex Portal accession: CPX-1493
Also called: CRL1 complex; Cullin-RING Ligase 1 complex; Cullin-RING ubiquitin Ligase 1 complex; Cullin-Really Interesting New Gene E3 Ligase 1; Cullin-RING E3 ubiquitin ligase 1; SCF-COI1 ubiquitin-ligase complex
Assembly: Heterotetramer

SCF(COI1) is a member of the SCF (Skp1-Cullin-F-box) E3 ubiquitin ligase family, which catalyse the last step of ubiquitination cascade, promoting transfer of ubiquitin from an E2 enzyme to form a covalent bond with a substrate lysine. It perceives jasmonate signal and degrades Jasmonate ZIM Domain (JAZ) proteins, which repress the transcription factor MYC2 (Q39204) that binds to cis-acting elements of jasmonate response genes.

Properties: CUL2 is rigid and elongated and functions as a scaffold in the complex. SKP1B binds to the N-terminal Cullin repeat region 1 of CUL2 (CR1) and acts as an adapter recruiting the F-box protein COI1 which binds jasmonate and the substrate JAZ proteins. RBX1B binds to the C-terminal cullin-homology domain of CUL2 (CH) and recruits the E2 enzyme. N-terminal tri-helical F-box motif of COI1 binds to SKP1B via its C-terminal horseshoe-shaped solenoid domain formed by 18 tandem leucine-rich repeats (LRR). The top surface of the COI1 LRR domain has three long intra-repeat loops (loop-2, loop-12 and loop-14) that are involved in hormone and polypeptide substrate binding. The short Glu200-Val220 sequence of JAZ family protein TIFY10A (Q9LMA8) functions as the JAZ1 degron. Inositol pentakisphosphate functions as a cofactor of COI1 and potentiates jasmonate perception by the complex.

Gene Ontology: SCF ubiquitin ligase complex (GO:0019005); jasmonic acid mediated signaling pathway (GO:0009867); response to jasmonic acid (GO:0009753)

Components:
jasmonates (CHEBI:24937), 1 copy
zinc(2+) (CHEBI:29105), 3 copies
COI1 (Coronatine-insensitive protein 1, UniProt O04197), 1 copy
SKP1B (SKP1-like protein 1B, UniProt Q9FHW7), 1 copy
RBX1B (RING-box protein 1b, UniProt Q9M2B0), 1 copy
CUL2 (Cullin-2, UniProt Q9SRZ0), 1 copy

EC: 2.3.2.27
Evidence: biological system reconstruction evidence based on inference from background scientific knowledge used in manual assertion (ECO:0005547)
References: PMID 21554755, PMID 20927106